Organism: Streptomyces coelicolor (strain ATCC BAA-471 / A3(2) / M145)

Member: Ribulose-phosphate 3-epimerase, gene rpe (SCO1464), UniProt Q9L0Z5, EC 5.1.3.1
  D-ribulose 5-phosphate = D-xylulose 5-phosphate [RHEA:13677]
  Cofactors: a divalent metal cation
  Evidence for the pathway: by sequence model

Pathway: Carbohydrate degradation in Streptomyces coelicolor (strain ATCC BAA-471 / A3(2) / M145).
